Kinetic measurements of one enzymatic reaction
Rhodococcus globerulus: Ammonia-lyases (EC 4.3.1), oxd (Q76EV4). Source: A gene cluster responsible for alkylaldoxime metabolism coexisting with nitrile hydratase and amidase in Rhodococcus globerulus A-4 (PMID 14556637).
  forward direction; recombinant; pH 7, 30 °C; concentration(Isovaleraldoxime) 0.005 M, Vmax 3.983e-06 katal g^-1, Km(Isovaleraldoxime) 0.00397 M, Vmax/Km(Isovaleraldoxime) 0.001 katal M^-1 g^-1

Reaction: Isovaleraldoxime <-> H2O + Isovaleronitrile (SABIO-RK)
MetaNetX Reaction: MNXR133012
MetaCyc Reaction: RXN-20855